MNXR115300: 3',5'-cyclic-nucleotide phosphodiesterase

Reaction: H(+) + a nucleoside 5'-phosphate = a nucleoside 3',5'-cyclic phosphate + H2O
Mass and charge balanced.
EC numbers: 3.1.4.17 (3',5'-cyclic-nucleotide phosphodiesterase)

The same reaction in each source database:
- MetaCyc 3.1.4.17-RXN: a nucleoside cyclic 3',5'-monophosphate + H2O => a nucleoside 5'-monophosphate + H+
- Rhea 14653: a nucleoside 3',5'-cyclic phosphate + H2O = a nucleoside 5'-phosphate + H(+)
